Participants:
- 1,2-di-(9Z,12Z,15Z-octadecatrienoyl)-sn-glycero-3-phosphocholine [1,2-di-[(9Z,12Z,15Z)-octadecatrienoyl]-sn-glycero-3-phosphocholine]: CHEBI:86161; formula C44H76NO8P, charge 0; SMILES CC/C=C\C/C=C\C/C=C\CCCCCCCC(=O)OC[C@H](COP(=O)([O-])OCC[N+](C)(C)C)OC(=O)CCCCCCC/C=C\C/C=C\C/C=C\CC
- 1-tetradecanoyl-sn-glycero-3-phosphocholine [1-myristoyl-sn-glycero-3-phosphocholine]: CHEBI:64489; formula C22H46NO7P, charge 0; SMILES CCCCCCCCCCCCCC(=O)OC[C@@H](O)COP(=O)([O-])OCC[N+](C)(C)C
- 1-tetradecanoyl-2-(9Z,12Z,15Z-octadecatrienoyl)-sn-glycero-3-phosphocholine [1-tetradecanoyl-2-[(9Z,12Z,15Z)-octadecatrienoyl]-sn-glycero-3-phosphocholine]: CHEBI:86095; formula C40H74NO8P, charge 0; SMILES CC/C=C\C/C=C\C/C=C\CCCCCCCC(=O)O[C@H](COC(=O)CCCCCCCCCCCCC)COP(=O)([O-])OCC[N+](C)(C)C
- 1-(9Z,12Z,15Z-octadecatrienoyl)-sn-glycero-3-phosphocholine [1-α-linolenoyl-sn-glycero-3-phosphocholine]: CHEBI:133456; formula C26H48NO7P, charge 0; SMILES CC/C=C\C/C=C\C/C=C\CCCCCCCC(=O)OC[C@@H](O)COP(=O)([O-])OCC[N+](C)(C)C
Reaction SMILES (left to right): CC/C=C\C/C=C\C/C=C\CCCCCCCC(=O)OC[C@H](COP(=O)([O-])OCC[N+](C)(C)C)OC(=O)CCCCCCC/C=C\C/C=C\C/C=C\CC.[H][C@@](O)(COC(=O)CCCCCCCCCCCCC)COP(=O)([O-])OCC[N+](C)(C)C>>CC/C=C\C/C=C\C/C=C\CCCCCCCC(=O)O[C@H](COC(=O)CCCCCCCCCCCCC)COP(=O)([O-])OCC[N+](C)(C)C.CC/C=C\C/C=C\C/C=C\CCCCCCCC(=O)OC[C@@H](O)COP(=O)([O-])OCC[N+](C)(C)C
Status: approved, chemically balanced.

Enzymes curated in Swiss-Prot (1 proteins, 1 organisms):
- Drosophila melanogaster (Fruit fly): Taz, Tafazzin (Q9V6G5; physiological direction left-to-right and right-to-left; experimental; PMID:22941046)

Literature: PMID:22941046

These participants make up RHEA:67500: 1,2-di-(9Z,12Z,15Z-octadecatrienoyl)-sn-glycero-3-phosphocholine + 1-tetradecanoyl-sn-glycero-3-phosphocholine = 1-tetradecanoyl-2-(9Z,12Z,15Z-octadecatrienoyl)-sn-glycero-3-phosphocholine + 1-(9Z,12Z,15Z-octadecatrienoyl)-sn-glycero-3-phosphocholine
